Organism: Mus musculus
Assembly: Heterodimer

Components:
1. Klrd1 (Natural killer cells antigen CD94, UniProt O54707), 1 copy
2. Klrc2 (UniProt Q9WTJ9), 1 copy

Ligands: HLA-E (P13747)
Evidence: biological system reconstruction evidence based on homology evidence used in manual assertion (ECO:0005610)
References: PMID 18448674

Complex: CD94-NKG2C natural killer receptor complex
Complex Portal accession: CPX-5902
Also called: Klrc2-Klrd1 compex

C-type lectin inhibitory receptor present on natural killer (NK) cells and a subset of T cells. Binds the HLA-E class I histocompatibility antigen molecule,specifically the peptide-bound HLA-E-B2M heterotrimeric complex with relatively low affinity, potentially resulting in activation of signaling processes and the activation of NK cell-mediated cytolysis.

Properties: Form an asymmetric dimer interface in which the invariant KLRD1 chain plays a more dominant role in interacting with HLA-E in comparison to the variable NKG2C chain.

Gene Ontology: MHC class Ib protein binding, via antigen binding groove (GO:0023030); MHC class Ib receptor activity (GO:0032394); regulation of natural killer cell activation (GO:0032814); receptor complex (GO:0043235); plasma membrane (GO:0005886)